Adsorbed hepatitis B vaccine (JP19)
KEGG drug D06475
Also called: Bimmugen (TN)

Efficacy
* Active immunization (hepatitis B)

Interactions
* Drug interaction

Classification
* Anatomical Therapeutic Chemical (ATC) classification > J ANTIINFECTIVES FOR SYSTEMIC USE > J07 VACCINES > J07B VIRAL VACCINES > J07BC Hepatitis vaccines > J07BC01 Hepatitis B, purified antigen
* Therapeutic category of drugs in Japan > 6  Agents against pathologic organisms and parasites > 63  Biological preparations > 631  Vaccines > 6313  Viral vaccines
* Drugs listed in the Japanese Pharmacopoeia > Chemicals
* New drug approvals in Europe [br08329.html] > European public assessment reports (EPAR) authorised medicine

Comment
* Therapeutic category: 6313
* ATC code: J07BC01
* Product: D06475<JP/US>

Cross-references
* PubChem: 47208131
